Possible Homo sapiens genes, matched automatically to the figure's text: HSF1, HSF2, ALG3, IER5, HSF4, HIF1A, RAB21
Possible Mus musculus genes, matched automatically to the figure's text: Hsf1, Hsf2, Alg3, Ier5, Hsf4, Hif1a, Rab21

Caption: Breast cancer cells use HSFs to drive various tumor-promoting mechanisms. Several mechanisms contribute to the activation of human HSFs in breast cancer. Upon activation, trimeric HSF1, HSF2 and HSF4 bind to DNA and initiate the transcription of their target genes, which are involved in tumorigenesis. Multiple proteins enhance the activation of HSF1 by regulating its phosphorylation status. The hormone 17β-estradiol (E2) binds to and activates estrogen receptor alpha (ERα), which leads to HSF1 phosphorylation through the mitogen-activated protein kinases/extracellular signal-regulated kinases (MAPK/ERK) pathway, in which the kinases MEK and ERK increase the phosphorylation of HSF1, most probably in the cytoplasm. Activation of HSF1 is also enhanced by epidermal growth factor receptor 2 (HER2), which increases the phosphorylation of HSF1 by the intermediate kinases phosphatidylinositol 3-kinase (PI3K) and protein kinase B (AKT). Phosphorylated residues in HSF1 that are known to repress the trans-activating capacity of HSF1, are dephosphorylated (Pi) by a complex consisting of the transcription factor immeadiate early response gene 5 protein (IER5) and protein phosphatase 2 (PP2A), thereby promoting HSF1 activation. In the nucleus, once activated, HSF1 induces the transcription of genes encoding heat shock proteins (HSPs), which enhance migration, proliferation, and oncogenic maturation as well as decrease cell–cell adhesion. HSF2 and the transcription factor zinc finger E-box-binding homeobox 1 (ZEB1) cooperatively induce the transcription of pri-mir-183/96/182, and following post-transcriptional processing, these miRNA molecules stimulate migration and proliferation. For example, mir-183, targets the small GTPase RAB21, a protein that prevents aneuploidy. HSF2 also stimulates the expression of Dol-P-Man:Man(5)GlcNAc(2)-PP-Dol alpha-1,3-mannosyltransferase (ALG3), an enzyme involved in modulating migration and proliferation in breast cancer cells. HSF2 together with HSF4 modulates the transcription of hypoxia-inducible factor 1 alpha (HIF-1α), a transcription factor regulating a myriad of genes, including vascular endothelial growth factor (VEGF) that promotes angiogenesis. Abbreviation: P, phosphorylation.
Paper: Molecular Mechanisms of Heat Shock Factors in Cancer. Mikael Christer Puustinen, et al. Cells. 2020 May;9(5):1202. PMC7290425, F2
Pathway figure: Breast cancer cells use HSFs to drive various tumor-promoting mechanisms
